Curated chemical-gene interactions, Comparative Toxicogenomics Database
Organism: Canis lupus familiaris

Interactions in context:
- the compound inhibits the reaction [ABCB1 protein affects the susceptibility to Doxorubicin] (PMID 24975508)
- the compound inhibits the reaction [ABCB1 protein affects the susceptibility to Vincristine] (PMID 24975508)
- the compound inhibits the reaction [ABCB1 protein results in decreased susceptibility to Doxorubicin] (PMID 15492788)

Compound: valspodar (MeSH C070272)
